xyloglucan degradation II (exoglucanase)

Source: MetaCyc pathway diagram

Identifier: PWY-6807

Processes:
1. H2O + a xyloglucan => XLFG xyloglucan oligosaccharide + XXFG xyloglucan oligosaccharide + XLXG xyloglucan oligosaccharide
   catalysed by: XgeA; xyloglucan-specific endo-β-1,4-glucanase
2. H2O + XXFG xyloglucan oligosaccharide => L-fucopyranose + XXLG xyloglucan oligosaccharide
   catalysed by: AfcA; α-fucosidase
3. XXLG xyloglucan oligosaccharide + H2O => XXXG xyloglucan oligosaccharide + D-galactopyranose
   catalysed by: LacA; β-galactosidase
4. XLFG xyloglucan oligosaccharide + H2O => L-fucopyranose + XLLG xyloglucan oligosaccharide
   catalysed by: AfcA
5. XLLG xyloglucan oligosaccharide + 2 H2O => XXXG xyloglucan oligosaccharide + 2 D-galactopyranose
   catalysed by: LacA; β-galactosidase
6. XLXG xyloglucan oligosaccharide + H2O => XXXG xyloglucan oligosaccharide + D-galactopyranose
   catalysed by: β-galactosidase; LacA
7. 3 H2O + XXXG xyloglucan oligosaccharide => 3 isoprimeverose + D-glucopyranose
   catalysed by: oligoxyloglucan β-glycosidase (inhibited by Hg2+, Cu2+)
8. isoprimeverose + H2O => α-D-xylopyranose + D-glucopyranose
   catalysed by: XylS (inhibited by Zn2+); YicI
